Methenolone acetate (USAN)
KEGG drug D01375
Also called: Metenolone acetate (JP19); Primobolan (TN)

## Properties
- Formula: C22H32O3
- Exact mass: 344.2351
- Mol weight: 344.49

## Efficacy
- Anabolic, Androgen receptor agonist

## Targets
- NR3C4 (AR)

## Class
- Hormonal agent
- DG01590  Androgen receptor agonist
- DG01605  Anabolic steroid
- Musculo-skeletal system agent
- DG03232  Osteoporosis agent

## Classification
- Anatomical Therapeutic Chemical (ATC) classification > A ALIMENTARY TRACT AND METABOLISM > A14 ANABOLIC AGENTS FOR SYSTEMIC USE > A14A ANABOLIC STEROIDS > A14AA Androstan derivatives > A14AA04 Metenolone
- Therapeutic category of drugs in Japan > 2  Agents affecting individual organs > 24  Hormones > 244  Anabolic steroid preparations > 2449  Others
- Drug groups > Hormonal agent > DG01590  Androgen receptor agonist > DG01605  Anabolic steroid > DG00140  Metenolone
- Drug groups > Musculo-skeletal system agent > DG03232  Osteoporosis agent
- Drug classes > Musculo-skeletal system agent > DG03232  Osteoporosis agent
- Target-based classification of drugs > Nuclear receptors > Estrogen like receptors > 3-Ketosteroid receptor > NR3C4 (AR)
- Drugs listed in the Japanese Pharmacopoeia > Chemicals

## Comment
- Androstan derivative
- Therapeutic category: 2449
- ATC code: A14AA04
- Chemical structure group: DG00140
- Product (DG00140): D01375<JP>

## Cross-references
- CAS: 434-05-9
- PubChem: 7848438
- ChEBI: 31828
- LigandBox: D01375
- J-GLOBAL: J5.730D
